A compound

Properties
* Formula: C39H62O12
* Exact mass: 722.4241
* Mol weight: 722.90

Classification
* Glycosides > O-glycosides > Saponins > Steroid

This compound is Ophiopogonin B.
KEGG compound C17038

Cross-references
* CAS: 38971-41-4
* PubChem: 96023516
* NIKKAJI: J18.371G
